L-Glutamate_biomass (cpd29804) in ModelSEED biochemistry

Formed in:
- L-Glutamyl-tRNA-Glu <=> tRNA-Glu + L-Glutamate_biomass (rxn31113)
- L-Glutamate <=> L-Glutamate_biomass (rxn34274)